Curated chemical-gene interactions, Comparative Toxicogenomics Database
Organism: Gallus gallus

Effects on cell and tissue processes:
- the compound inhibits the reaction [Staurosporine results in increased apoptotic process], in Telencephalon, Neurons, Cells, Cultured (PMID 10408248)
- the compound inhibits the reaction [Ferric Compounds results in increased cell death], in Telencephalon, Neurons, Cells, Cultured (PMID 10408248)
- the compound inhibits the reaction [Ferrous Compounds results in increased cell death], in Telencephalon, Neurons, Cells, Cultured (PMID 10408248)
- the compound inhibits the reaction [Ferric Compounds results in increased response to oxidative stress], in Telencephalon, Neurons, Cells, Cultured (PMID 10408248)
- the compound inhibits the reaction [Ferrous Compounds results in increased response to oxidative stress], in Telencephalon, Neurons, Cells, Cultured (PMID 10408248)
- the compound inhibits the reaction [Staurosporine results in increased response to oxidative stress], in Telencephalon, Neurons, Cells, Cultured (PMID 10408248)

Compound: Enalapril (MeSH D004656)
